Pathway figure: Jablonski diagram summarizing the decay pathways of near-UV photoexcited DNP in aqueous solution
Paper: How a toxic pollutant avoids photodegradation: Relaxation pathways of UV-excited 2,4-dinitrophenol in aqueous solution. Hallam J. M. Greene, et al. Proc Natl Acad Sci U S A. 2025 Aug 6;122(32). PMC12358911, F5

Caption: Jablonski diagram summarizing the decay pathways of near-UV photoexcited DNP in aqueous solution. Broad colored arrows indicate the branching for the competing pathways following photoexcitation to two different bright states. The fast pathways (orange/pink broad arrows) describe relaxation on the singlet manifold and capture both relaxation via the S1(ππ*)/S0 ESIPT conical intersection and the S1(nπ*)/S0 conical intersections. The slow pathway (blue/green arrows) involves intersystem crossing into the triplet manifold, deprotonation to form the nitrophenolate anion, and reprotonation at a rate determined by solution pH. The rapid electronic deexcitation of the photoexcited DNP- anion is shown on the Right. Dashed arrows indicate indirect internal conversion pathways, dotted arrows vibrational cooling, and wiggly arrows photoexcitation. Although IC and ISC conserve internal energy, they are represented with downward-pointing arrows capturing the subsequent relaxation by vibrational energy transfer
